MNXR179785: R_hydrogen_sulfide_NADP__oxidoreductase

Reaction: hydrogen sulfide (MNXM1366460) + NADP(+) (MNXM5) + 3 H2O (WATER) = sulfite (MNXM726339) + NADPH (MNXM738702)
Not balanced or not checked.

The same reaction in each source database:
- ModelSEED rxn31408 (R_hydrogen_sulfide_NADP__oxidoreductase; R_R00858_c; R_hydrogen_sulfide_NADP_oxidoreductase): 3 H2O + NADP + H2S = NADPH + 5 H+ + Sulfite
